Coagulation factor XIII A chain (gene F13A1, UniProt P00488, HMDBP00672, locus 6p25.3-p24.3); also called Coagulation factor XIIIa, Protein-glutamine gamma-glutamyltransferase A chain, Transglutaminase A chain

Organism: Homo sapiens
EC: 2.3.2.13
Location: Cytoplasm; Secreted
General function: Involved in protein-glutamine gamma-glutamyltransferase activity
Specific function: Factor XIII is activated by thrombin and calcium ion to a transglutaminase that catalyzes the formation of gamma-glutamyl-epsilon-lysine cross-links between fibrin chains, thus stabilizing the fibrin clot. Also cross-link alpha-2-plasmin inhibitor, or fibronectin, to the alpha chains of fibrin.
Domains: Transglut_C (PF00927), Transglut_core (PF01841), Transglut_N (PF00868)

Reactions
Protein glutamine + alkylamine = protein N(5)-alkylglutamine + Ammonia (experimental data)

Pathways
Acenocoumarol Action Pathway (SMP00269); Alteplase Action Pathway (SMP00280); Aminocaproic Acid Action Pathway (SMP00286); Anistreplase Action Pathway (SMP00281); Aprotinin Action Pathway (SMP00288); Ardeparin Action Pathway (SMP00275); Argatroban Action Pathway (SMP00276); Bivalirudin Action Pathway (SMP00277); Coagulation (SMP00586); Complement and coagulation cascades (map04610); Dicoumarol Action Pathway (SMP00656); Dicumarol Action Pathway (SMP00270); Enoxaparin Action Pathway (SMP00272); Fondaparinux Action Pathway (SMP00273); Heparin Action Pathway (SMP00274); Lepirudin Action Pathway (SMP00278); Phenindione Action Pathway (SMP00655); Phenprocoumon Action Pathway (SMP00271); Reteplase Action Pathway (SMP00285); Streptokinase Action Pathway (SMP00282); Tenecteplase Action Pathway (SMP00283); Tranexamic Acid Action Pathway (SMP00287); Urokinase Action Pathway (SMP00284); Warfarin Action Pathway (SMP00268); Ximelagatran Action Pathway (SMP00279)

Associated metabolites
Calcium; Ammonia; L-Glutamine (PMID 17139284, 17016423, 9603949, 2913946, 3390446); Propylene glycol (PMID 17139284, 17016423); N-Acetylserine (PMID 17139284, 17016423); Fibrin

Gene Ontology
Biological process: platelet activation; platelet degranulation; peptide cross-linking
Cellular component: extracellular region; platelet alpha granule lumen
Function: transferase activity, transferring amino-acyl groups; protein-glutamine gamma-glutamyltransferase activity; transferase activity, transferring acyl groups; transferase activity; catalytic activity
Molecular function: protein-glutamine gamma-glutamyltransferase activity; metal ion binding
Process: post-translational protein modification; protein modification process; macromolecule modification; peptide cross-linking; metabolic process; macromolecule metabolic process

References
PMID 14574404, PMID 15489334, PMID 16335952, PMID 10391209, PMID 3026437, PMID 2877457, PMID 2901091, PMID 2877456, PMID 4811064, PMID 7913750, PMID 7660355, PMID 9515726, PMID 9988734, PMID 7913909, PMID 1353995, PMID 9763561